Automatic matches of the figure's words to Homo sapiens gene names (unchecked): HMGCR, SQLE

Caption: Simplified scheme of the cholesterol biosynthesis pathway featuring the shunt pathway. In the shunt pathway SQLE acts a second time to lead to the production of a potent oxysterol regulator, 24(S),25-epoxycholesterol. The oxygen atoms from the epoxidation are shown in red
Paper: The shape of human squalene epoxidase expands the arsenal against cancer. Andrew J. Brown, et al. Nat Commun. 2019;10:888. PMC6384927, Fig. 1
Pathway figure: Simplified scheme of the cholesterol biosynthesis pathway featuring the shunt pathway
